KNG1
Organism: Homo sapiens
Identifier: P01042
Protein name: Kininogen-1

Regulation collected from pathway and interaction resources:
- KLKB1 (Plasma kallikrein) activates KNG1 [BioGRID, ELM, HINT, HPRD, SIGNOR, SPIKE, Wang; PMID 10464316, 291905, 7686159, 7944388, 27006387, 3650269, 30801944, 500690, 28966616]
- ELANE (Neutrophil elastase) activates KNG1 [HPRD, Wang; PMID 12887060]
- KRT1 (Keratin, type II cytoskeletal 1) activates KNG1 [HPRD, Wang; PMID 10066772]
- Signalling regulators without a cited paper, each activates KNG1: CTSB, KLK2, PRCP [Wang]
- hsa-miR-942-5p targets the mRNA of KNG1 [miRTarBase; PMID 36550594]
- Cleavage at Arg381 by KLKB1 [SIGNOR; PMID 28966616]
- Cleavage at Arg389 by KLKB1 [SIGNOR; PMID 28966616]
- Binding partners, no direction known: F11 [ELM, HINT, HPRD; PMID 27006387, 3650269, 291905, 30801944, 1652157, 3936495]; F2 [HINT, HPRD; PMID 12598231, 1652157]

Intercellular roles and location: ecm regulator, extracellular, intracellular, ligand, secreted